# CASR-GRM1 complex

Organism: Homo sapiens
Source: CORUM
Cell line: HEK293 cells
Purification: coimmunoprecipitation
Reference: PMID 11489900

Calcium sensing (CaR) and Group I metabotropic glutamate receptors exhibit overlapping expression patterns in brain, and share common signal transduction pathways. CaR and mGluR1alpha co-localize in hippocampal and cerebellar neurons, but are expressed separately in other brain regions. In vitro transfection studies in HEK-293 cells established the specificity and disulfide-linked nature of the CaR:mGluR1alpha (CaR:mGluR5) interactions. CaR:mGluR1alpha (CaR:mGluR5) heterodimers exhibit altered trafficking via Homer 1c when compared with CaR:CaR homodimers. CaR becomes sensitive to glutamate-mediated internalization when present in CaR:mGluR1alpha heterodimers (PMID: 11489900).

Subunits (2):
- GRM1 (glutamate metabotropic receptor 1): Metabotropic glutamate receptor 1
- CASR (calcium sensing receptor): Extracellular calcium-sensing receptor

Functions: G protein-coupled receptor signaling pathway; G protein-coupled glutamate receptor signaling pathway; intracellular signal transduction; calcium ion homeostasis
